20-deoxo-20-dihydrorosamicin (cpd33093) in ModelSEED biochemistry

formula C31H54NO8, charge 1, mass 568.769; SMILES CC[C@H]1C[C@@H](C)C(=O)/C=C/C2(C)OC2[C@H](C)[C@@H](CC)OC(=O)C[C@@H](O)[C@H](C)[C@H]1O[C@H]1O[C@H](C)C[C@H]([NH+](C)C)[C@H]1O; InChIKey QBBYUEGIXAMUPX-RBVKXQQESA-O

MetaCyc CPD-18073

Formed in:
- NADPH + O2 + H+ + 20-deoxo-20-dihydro-12,13-deepoxyrosamicin => H2O + NADP + 20-deoxo-20-dihydrorosamicin (rxn43381)
Consumed in:
- NADPH + O2 + H+ + 20-deoxo-20-dihydrorosamicin => H2O + NADP + 20-dihydrorosamicin (rxn45487)